Prpf6 (MGI:MGI:1922946)
GO-CAM causal activity model. Organism: Mus musculus.

Annotated activities:
- Prpf6 has RNA binding [sequence orthology: GO_REF:0000008]
- Prpf6 acts causally upstream of or within positive regulation of transcription by RNA polymerase II [sequence orthology: PMID 16414017]
- Prpf6 acts causally upstream of or within RNA localization [sequence orthology: GO_REF:0000008]
- Prpf6 has nuclear androgen receptor binding [sequence orthology: PMID 16414017]
- Prpf6 has transcription coactivator activity [sequence orthology: PMID 16414017]
Other statements:
- Prpf6 (located in nucleus) [sequence orthology: PMID 16414017]